Apramycin
KEGG compound C01555

[Properties]
* Formula: C21H41N5O11
* Exact mass: 539.2803
* Mol weight: 539.58

[Pathways]
* Neomycin, kanamycin and gentamicin biosynthesis (map00524)

[Comment]
* Same as: D02322

[Cross-references]
* CAS: 37321-09-8
* PubChem: 4713
* PDB-CCD: AM2[PDBj]
* NIKKAJI: J139.315D
